Possible Homo sapiens genes, matched automatically to the figure's text: FAS, BID, CASP9, CASP3, APAF1, FADD

Caption: This figure shows the two distinct modes of caspase-8 activation – the well-known ‘death receptor’ apoptotic pathway involving caspase-8 auto-processing (shown on the left) followed by either direct activation of effector caspases or proteolytc activation of the BH3-only protein BID to activate the ‘BCL-2-regulated’ apoptotic pathway (see also ). The caspase-8 related protein c-FLIP mainly acts as a catalytically inactive caspase-8 substitute competing for the binding to FADD, thereby limiting recruitment and activation of caspase-8 and thus blocking apoptosis initiation. However, c-FLIP has also been shown to promote caspase-8 recruitment and activation in certain circumstances. The right side illustrates the presently only poorly understood pathway by which FADD and caspase-8 promote cellular activation, proliferation and differentiation without the need of self-processing. For this pathway, neither the upstream activators (‘death receptors’?) nor the substrates of caspase-8 are identified. Abbreviations: DISC: death inducing signaling complex; MOMP: mitochondrial outer membrane permeabilization; Cyt. C: cytochrome C; c-FLIP: cellular form of FADD-like IL-1β-converting enzyme-inhibitory protein.
Paper: The many roles of FAS receptor signaling in the immune system. Andreas Strasser, et al. Immunity. ;30(2):180-192. PMC2956119, F3
Pathway figure: The many roles of FAS receptor signaling in the immune system.
